Automatic matches of the figure's words to Homo sapiens gene names (unchecked): FUT3, ATP8A2, DECR1, GABPA, NFE2L2, TALDO1, TK1, TK2, QDPR, FAM20C, NOS1, NOS2, NOS3, ENO4

Caption: The metabolic contributions of elevated biopterins in the pathogenesis of ME/CFS. Reduced mitochondria consumption of oxygen followed by the impairment of the electron transport chain increases electron pressure in mitochondria, affects the redox balance in cells, causing the augmentation of the non-oxidative pentose phosphate pathway, and may lead to the dysregulation of biopterin homeostasis. The potential redox imbalance increases reactive stress in the endoplasmic reticulum and disrupts the glutathione homeostasis, causing protein misfolding. Reactive stress also activates mTORC1, leading to autophagy impairment. Cellular increase in reductive potential causes the inactivation of NRF2 and downregulation of anti-oxidant genes in mitochondria. All these phenomena may lead to the augmentation of stress and inflammation
Paper: Tetrahydrobiopterin in Myalgic Encephalomyelitis/Chronic Fatigue Syndrome: A Friend or Foe?. A. F. M. Towheedur Rahman, et al. Biomolecules. 2025 Jan;15(1). PMC11763651, F7
Pathway figure: Metabolic contributions of elevated biopterins in the pathogenesis of ME/CFS
